Wnt signaling in implantation and decidualization events
Update of Wnt signaling in implantation and decidualization. Qian Zhang, et al. Reprod Med Biol. 2016 Apr;15(2):95-105. PMC5715847, F4

Wnt signaling in implantation and decidualization events. a Wnt signaling in pre‐implantation embryo development. Various Wnt family members have been detectable in mouse pre‐implantation embryo. However, canonical Wnt signaling is not integrant during the pre‐implantation period and the exact role of non‐canonical Wnt signaling still warrants future investigation. b Wnt signaling in blastocyst activation for implantation. Wnt/β‐catenin signaling has been suggested to be not only required for blastocyst activation but also for successful implantation. c Wnt signaling in uterine development and decidualization. Among diverse Wnt ligands, Wnt4, Wnt5a, and Wnt7a have been studied extensively in the mouse female reproductive tract (FRT) and also identified to perform their momentous functions for uterine development and specifically for glands formation via either β‐catenin‐dependent or ‐independent pathway. Moreover, the dynamical expressions of Wnt genes during mouse uteri decidual process and the wide application of transgenic mouse models further elucidate the roles of Wnt pathway in uterine decidualization
